Candidate Homo sapiens genes, from OCR of the figure and alias matching: IGF1, HGF, IGF1R, PRL, PRLR, IRS2, IRS1, JAK2, PTEN, PDK1, TPH2, TPH1, BCL6, FOXO1, TSC1, TSC2, CNA1, RHEB, FOXM1, HNF4A, FOXD3, EIF4E, CTNNB1, TCF7L2

Caption: This diagram describes some of the major pathways responsible for rodent β-cell proliferation. This field is evolving and we have attempted to provide a summary of the major pathways involve this process. The insulin/insulin-like growth factor I (IGF1) receptor, hepatocyte growth factor and glucagon like peptide 1 (GLP1) signal through the IRS/PI3 kinase pathway to regulate Akt by modulating PDK1. Complete activation of Akt requires the phosphorylation of this kinase by mTORC2. The serine threonine kinase has been demonstrate to play a major role in regulation of β-cell proliferation, survival and cell size by acting on multiple downstream targets including FoxO1, tuberous sclerosis complex (TSC) 1 and 2, Glycogen synthase kinase (GSK) 3 and the cell cycle inhibitors p27cip and p21 among others. Akt activity is negatively regulated directly and indirectly by TRB3 and PTEN. Downstream of Akt, the TSC/mTORC1 integrates signals from growth factors and nutrients. Nutrients can modulate this pathway directly by acting on the protein Rheb or indirectly by regulating the activity of the AMPK pathway, which is also regulated by LKB1. mTORC1 regulates protein translation and cell size by regulating S6K and 4E-BPs. HGF binding to its tyrosine kinase receptor, c-Met, results PKCζ activation which in turns inactivates GSK3β and increases phosphorylation and activation of mTORC1. Activation of the prolactin receptor induces Jak2/Stat5 signaling and/or Jak2/Bcl6/Menin to induce β-cell proliferation. Recent data shows that lactogens induce proliferation by activation of tryptophan hydroxylases (Tph1/2 with generation of serotonin. Serotonin is secreted and act in paracrine fashion to assumed to act via the HTR2b receptor to modulate intracellular calcium and PKC or PI3K members. Glucose is transported by the glucose transporter Glut2 and metabolizes to increase the ATP ratio, which subsequently inhibits the Kir6.2 channel resulting depolarization and calcium influx. Intracellular calcium signaling is a major driver of β-cell proliferation by regulating multiple signaling pathways including Calmodulin (Cam) Calcineurin (Cna1,2 and Cnb1,2) and NFAT transcription. In parallel, glucose activates ChREBP and cMyc to induce cell cycle progression (not shown). Upon binding to GLP-1 GLP-1 receptor results in elevation of cAMP, protein kinase A (PKA) activation and this ultimately results in which can phosphorylation of β-catenin by MEK/ERK1/2 pathway. Leptin acts via the JAK-STAT pathway induces Akt signaling by inhibiting PTEN. The Wnt/frizzled pathway acts by inhibiting GSK-3β and blocking phosphorylation of β-catenin modulate transcription of Lef/Tcf7L2 dependent genes such as cyclin D2 and potentially cyclin D1 and cMyc and activates cell cycle progression. It is important to note that our understanding of human β-cell proliferation is notably limited compared to that of rodents.
Paper: Natural history of β-cell adaptation and failure in type 2 diabetes. Emilyn U. Alejandro, et al. Mol Aspects Med. ;42:19-41. PMC4404183, Figure 2
Pathway figure: Natural history of Beta-cell adaptation and failure in type 2 diabetes
